# 2-hydroxychromene-2-carboxylate isomerase
KEGG ortholog K14584
Symbol: nahD
EC: 5.99.1.4

## Reactions catalysed
  trans-o-Hydroxybenzylidenepyruvate <=> 2-Hydroxychromene-2-carboxylate (R05137)

## Pathways
  Naphthalene degradation (map00626)
  Metabolic pathways (map01100)
  Microbial metabolism in diverse environments (map01120)
  Degradation of aromatic compounds (map01220)

## Modules
  Naphthalene degradation, naphthalene => salicylate (M00534)

## Functional classification
  Enzymes > 5. Isomerases > 5.99  Other isomerases > 5.99.1  Sole sub-subclass for isomerases that do not belong in the other subclasses > 5.99.1.4  2-hydroxychromene-2-carboxylate isomerase
  Dioxygenases [br01602.html] > Dioxygenases in aromatic ring cleavage

## Cross-references
  GO: 0018845

## References
  Eaton RW. Organization and evolution of naphthalene catabolic pathways: sequence of the DNA encoding 2-hydroxychromene-2-carboxylate isomerase and trans-o-hydroxybenzylidenepyruvate hydratase-aldolase from the NAH7 plasmid. J Bacteriol 176:7757-62 (1994) PMID:8002605
  Peng RH et al. Microbial biodegradation of polyaromatic hydrocarbons. FEMS Microbiol Rev 32:927-55 (2008) doi:10.1111/j.1574-6976.2008.00127.x
